Maleimides
Homo sapiens, Comparative Toxicogenomics Database, MeSH D008301

Maleimides analog results in decreased activity of protein:
- PTGS2 (PMID 8648609)
